Organism: Gallus gallus (Chicken)

Member: Elongator complex protein 3, gene ELP3, UniProt Q5ZHS1, EC 2.3.1.311
  uridine(34) in tRNA + acetyl-CoA + S-adenosyl-L-methionine + H2O => 5-(carboxymethyl)uridine(34) in tRNA + 5'-deoxyadenosine + L-methionine + CoA + 2 H(+) [RHEA:61020]
  Cofactors: [4Fe-4S] cluster
  Location: Cytoplasm. Nucleus
  Evidence for the pathway: by similarity
Member: Ubiquitin-related modifier 1, gene URM1, UniProt Q5ZJU4
  Location: Cytoplasm
  Function: Acts as a sulfur carrier required for 2-thiolation of mcm(5)S(2)U at tRNA wobble positions of cytosolic tRNA(Lys), tRNA(Glu) and tRNA(Gln). Serves as sulfur donor in tRNA 2-thiolation reaction by being thiocarboxylated (-COSH) at its C-terminus by MOCS3. The sulfur is then transferred to tRNA to form 2-thiolation of mcm(5)S(2)U. Also acts as a ubiquitin-like protein (UBL) that is covalently conjugated via an isopeptide bond to lysine residues of target proteins. The thiocarboxylated form serves as substrate for conjugation and oxidative stress specifically induces the formation of UBL-protein conjugates.
  Evidence for the pathway: by sequence model

Pathway: 5-methoxycarbonylmethyl-2-thiouridine-tRNA biosynthesis (trna modification) in Gallus gallus (Chicken).
